Alternate carbon metabolism in Lactiplantibacillus plantarum
Subsystem of Koduru2022 - Lactobacillus plantarum ATCC8014 (BioModels MODEL2210190006), a genome-scale metabolic model of Lactiplantibacillus plantarum. It holds 57 reactions and 64 genes.

reaction | equation | compartment | EC | gene rule | PMID
N-acetylglucosamine kinase | N-Acetyl-D-glucosamine + ATP → N-Acetyl-D-glucosamine 6-phosphate + ADP + H+ | cytoplasm | 2.7.1.59 | COBRAProtein29 | -
N-acetylglucosamine-6-phosphate deacetylase | N-Acetyl-D-glucosamine 6-phosphate + H2O → Acetate + D-Glucosamine 6-phosphate | cytoplasm | 3.5.1.25 | COBRAProtein72 | -
glucosamine-6-phosphate deaminase | D-Glucosamine 6-phosphate + H2O → D-Fructose 6-phosphate + Ammonium | cytoplasm | 3.5.99.6 | COBRAProtein280 | -
glutamine-fructose-6-phosphate transaminase | D-Fructose 6-phosphate + L-Glutamine → D-Glucosamine 6-phosphate + L-Glutamate | cytoplasm | 2.6.1.16 | COBRAProtein303 or COBRAProtein304 or COBRAProtein302 | -
phosphoglucosamine mutase | D-Glucosamine 1-phosphate ⇌ D-Glucosamine 6-phosphate | cytoplasm | 5.4.2.10 | COBRAProtein532 | -
methionyl aminopeptidase | Gly glu L + H2O ⇌ L-Glutamate + Glycine | cytoplasm | 3.4.11.18 | COBRAProtein456 | -
methionyl aminopeptidase | Gly asp L + H2O ⇌ L-Aspartate + Glycine | cytoplasm | 3.4.11.18 | COBRAProtein456 | -
mannitol-1-phosphate 5-dehydrogenase | D-Mannitol 1-phosphate + NAD+ ⇌ D-Fructose 6-phosphate + H+ + NADH | cytoplasm | 1.1.1.17 | COBRAProtein430 | -
mannose-6-phosphate isomerase | D-Mannose 6-phosphate ⇌ D-Fructose 6-phosphate | cytoplasm | 5.3.1.8 | COBRAProtein447 | -
sorbitol-6-phosphate dehydrogenase | NAD+ + D-Sorbitol 6-phosphate ⇌ D-Fructose 6-phosphate + H+ + NADH | cytoplasm | 1.1.1.140 | COBRAProtein650 | -
N-acetylmuramate 6-phosphate hydrolase | N-acetylmuramate 6-phosphate + H2O → N-Acetyl-D-glucosamine 6-phosphate + D-Lactate | cytoplasm | 4.2.1.126 | COBRAProtein40 or COBRAProtein39 | -
N-Acetylneuraminate lyase | N-Acetylneuraminate → N-Acetyl-D-mannosamine + Pyruvate | cytoplasm | 4.1.3.3 | COBRAProtein44 | -
N-acetyl-D-mannosamine kinase | N-Acetyl-D-mannosamine + ATP → N-Acetyl-D-mannosamine 6-phosphate + ADP + H+ | cytoplasm | 2.7.1.60 | COBRAProtein90 | -
N-acetylmannosamine 6-phoshpate epimerase | N-Acetyl-D-mannosamine 6-phosphate → N-Acetyl-D-glucosamine 6-phosphate | cytoplasm | 5.1.3.9 | COBRAProtein89 | -
N-acetylmuramoyl-L-alanine amidase | N-Acetyl-D-muramoyl-L-alanine + H2O → N-Acetyl-D-muramoate + L-Alanine | cytoplasm | 3.5.1.28 | COBRAProtein88 | -
L-arabinose isomerase | L-Arabinose ⇌ L-Ribulose | cytoplasm | 5.3.1.4 | COBRAProtein96 | -
Dihydroxyacetone phosphotransferase | Dihydroxyacetone + Phosphoenolpyruvate → Dihydroxyacetone phosphate + Pyruvate | cytoplasm | 2.7.1.121 | (COBRAProtein210 and COBRAProtein212 and COBRAProtein213 and COBRAProtein23 and COBRAProtein24) or (COBRAProtein211 and COBRAProtein212 and COBRAProtein213 and COBRAProtein23 and COBRAProtein24) | -
D Fructose 1 phosphate D glyceraldehyde 3 phosphate lyase | D-Fructose 1-phosphate ⇌ Dihydroxyacetone phosphate + D-Glyceraldehyde | cytoplasm | 4.1.2.13 | COBRAProtein250 or COBRAProtein761 | -
L xylulose 1 phosphate glycolaldehyde lyase glycerone phosphate forming | Xylulose 1-phosphate ⇌ Dihydroxyacetone phosphate + Glycolaldehyde + 3 H+ | cytoplasm | 4.1.2.19 | COBRAProtein580 | -
glucosamine-1-phosphate N-acetyltransferase | Acetyl-CoA + D-Glucosamine 1-phosphate → N-Acetyl-D-glucosamine 1-phosphate + CoA + H+ | cytoplasm | 2.3.1.157 | COBRAProtein274 | -
UDP-N-acetylglucosamine diphosphorylase | N-Acetyl-D-glucosamine 1-phosphate + H+ + UTP → Diphosphate + UDP-N-acetyl-D-glucosamine | cytoplasm | 2.7.7.23 | COBRAProtein274 | -
UDP-N-acetylglucosamine 2-epimerase | UDP-N-acetyl-D-glucosamine ⇌ UDP-N-acetyl-D-mannosamine | cytoplasm | 5.1.3.14 | COBRAProtein703 or COBRAProtein704 | -
UDP N acetyl D glucosamine 4 epimerase | UDP-N-acetyl-D-glucosamine ⇌ UDP-N-acetyl-D-galactosamine | cytoplasm | 5.1.3.7 | COBRAProtein715 | -
lactase | H2O + Lactose → D-Galactose + D-Glucose | cytoplasm | 3.2.1.23 | (COBRAProtein412 and COBRAProtein413) or COBRAProtein414 | -
aldose 1-epimerase | D-Galactose ⇌ alpha-D galactose | cytoplasm | 5.1.3.3 | COBRAProtein286 or COBRAProtein288 or COBRAProtein285 or COBRAProtein287 | -
galactokinase | alpha-D galactose + ATP → ADP + alpha-D-Galactose 1-phosphate + H+ | cytoplasm | 2.7.1.6 | COBRAProtein284 | -
galactose-1-phosphate uridylyltransferase | alpha-D-Galactose 1-phosphate + UTP → Diphosphate + UDPgalactose | cytoplasm | 2.7.7.10 | COBRAProtein290 | - Closed in the default model.
UDPglucose 4-epimerase | UDPglucose ⇌ UDPgalactose | cytoplasm | 5.1.3.2 | COBRAProtein714 or COBRAProtein715 | -
UDPgalactopyranose mutase | UDPgalactose → UDP-D-galacto-1,4-furanose | cytoplasm | 5.4.99.9 | COBRAProtein717 or COBRAProtein716 | -
UDPglucose--hexose-1-phosphate uridylyltransferase | alpha-D-Galactose 1-phosphate + UDPglucose ⇌ D-Glucose 1-phosphate + UDPgalactose | cytoplasm | 2.7.7.12 | COBRAProtein290 | -
UTP-glucose-1-phosphate uridylyltransferase | D-Glucose 1-phosphate + H+ + UTP ⇌ Diphosphate + UDPglucose | cytoplasm | 2.7.7.9 | COBRAProtein297 | -
maltose O-acetyltransferase | Acetyl-CoA + Maltose → Acetyl-maltose + CoA | cytoplasm | 2.3.1.79 | COBRAProtein444 or COBRAProtein445 or COBRAProtein446 | -
phosphomannomutase | D-Mannose 1-phosphate ⇌ D-Mannose 6-phosphate | cytoplasm | 5.4.2.8 | COBRAProtein566 | -
Raffinose galactohydrolase | H2O + Raffinose → D-Galactose + Sucrose | cytoplasm | 3.2.1.22 | COBRAProtein289 | -
L-ribulose-phosphate 4-epimerase | L-Ribulose 5-phosphate ⇌ D-Xylulose 5-phosphate | cytoplasm | 5.1.3.4 | COBRAProtein636 | -
L-iditol 2-dehydrogenase | L-Iditol + NAD+ ⇌ H+ + NADH + L-Sorbose | cytoplasm | 1.1.1.14 | COBRAProtein127 | -
D-sorbitol dehydrogenase | NAD+ + D-Sorbitol → D-Fructose + H+ + NADH | cytoplasm | 1.1.1.14 | COBRAProtein127 | -
Mannitol dehydrogenase | D-Fructose + H+ + NADH → D-Mannitol + NAD+ | cytoplasm | 1.1.1.67 | COBRAProtein127 | -
L-sorbitol dehydrogenase (L-sorbose-producing) | NAD+ + L-Sorbitol → H+ + NADH + L-Sorbose | cytoplasm | 1.1.1.14 | COBRAProtein127 | -
UDP-N-acetylenolpyruvoylglucosamine reductase | H+ + NADPH + UDP-N-acetyl-3-O-(1-carboxyvinyl)-D-glucosamine → NADP+ + UDP-N-acetylmuramate | cytoplasm | 1.1.1.158 | COBRAProtein710 | -
alpha-xylosidase YicI | H2O + xyloside → D-Xylose | cytoplasm | 3.2.1.177 | COBRAProtein439 | -
xylose isomerase | D-Xylose ⇌ D-Xylulose | cytoplasm | 5.3.1.5 | COBRAProtein282 | -
xylulokinase | ATP + D-Xylulose → ADP + H+ + D-Xylulose 5-phosphate | cytoplasm | 2.7.1.17 | COBRAProtein349 | -
L Arabitol NADP 1 oxidoreductase | L-Arabinose + H+ + NADPH ⇌ L Arabinitol + NADP+ | cytoplasm | 1.1.1.21 | COBRAProtein750 | -
Dihydroxyacetone kinase | ATP + Dihydroxyacetone → ADP + Dihydroxyacetone phosphate + 2 H+ | cytoplasm | 2.7.1.29 | COBRAProtein758 | -
2-deoxy-D-gluconate 3-dehydrogenase | 2-Deoxy-D-gluconate + NAD+ → 3-Dehydro-2-deoxy-D-gluconate + H+ + NADH | cytoplasm | 1.1.1.125 | COBRAProtein759 | -
2,5-didehydrogluconate reductase | 2,5-diketo-D-gluconate + H+ + NADPH → 2-Dehydro-L-gulonate + NADP+ | cytoplasm | 1.1.1.274 | COBRAProtein760 | -
Galactitol 1 phosphate NAD oxidoreductase | Galactitol 1-phosphate + NAD+ ⇌ H+ + NADH + D Tagatose 6 phosphate | cytoplasm | 1.1.1.251 | COBRAProtein127 | -
Phosphofructokinase | ATP + D Tagatose 6 phosphate → ADP + H+ + D Tagatose 1 6 biphosphate | cytoplasm | 2.7.1.11 | COBRAProtein527 | -
R05549 | H2O + Mannotriose (beta-1,4) → D-Galactose + 11 H+ + Melibiose | cytoplasm | 3.2.1.22 | COBRAProtein289 | -
a-galactosidase (melibiose) | H2O + Melibiose → D-Galactose + D-Glucose | cytoplasm | 3.2.1.22 | COBRAProtein289 | -
Epimelibiose galactohydrolase | Epimelibiose + H2O → D-Galactose + D-Mannose | cytoplasm | 3.2.1.22 | COBRAProtein289 | -
1-alpha-D-Galactosyl-myo-inositol galactohydrolase | 1 alpha D Galactosyl myo inositol + H2O → D-Galactose + myo-Inositol | cytoplasm | 3.2.1.22 | COBRAProtein289 | -
Galactosylglycerol galactohydrolase | Galactosylglycerol + H2O → D-Galactose + Glycerol | cytoplasm | 3.2.1.22 | COBRAProtein289 | -
D-ribulokinase | ATP + D-Ribulose ⇌ ADP + H+ + D-Ribulose 5-phosphate | cytoplasm | 2.7.1.47 | COBRAProtein635 | -
chitinase, extracellular | Chtn c + 2 H2O → 3 N-Acetyl-D-glucosamine | extracellular | 3.2.1.14 | COBRAProtein812 or COBRAProtein813 | -
exo alfa-1,4-glucosidase or trehalase | H2O + Trehalose → 2 D-Glucose | extracellular | 3.2.1.28 | COBRAProtein825 | -